# The Pore-forming Dermcidin (Dermcidin) Family (TC 1.C.108)

Transporter Classification Database family. Class 1: Channels/Pores; subclass 1.C: Pore-Forming Toxins (Proteins and Peptides).

Song et al. (2013) presented the X-ray crystal structure as well as solid-state NMR spectroscopy, electrophysiology and MD simulations of human dermcidin (DCD) (also called preproteolysin) in membranes. These studies revealed the antibiotic mechanism of this major human antimicrobial which suppresses Staphylococcus aureus growth on epidermal surfaces. Dermcidin forms an architecture of high-conductance transmembrane channels, composed of zinc-connected trimers of antiparallel helix pairs. Molecular dynamics simulations elucidated the unusual membrane permeation pathway for ions and showed adjustment of the pore to various membranes. These study unraveled the comprehensive mechanism for the membrane-disruptive action of this mammalian host-defense peptide at the atomic level (Song et al., 2013). Bilayers composed of various lipids (DMPC, DPPC, and DSPC) with different thicknesses result in different orientations of the DCD oligomer; the thicker the bilayer, the less tilted the channel (Song et al. 2019). Cholesterol makes the bilayers more rigid and thicker, which also affects the orientation of the channel. The predicted conductance of the channel is related to its orientation in the lipid bilayer: the larger the tilt, the larger the conductance. Thus, thicker, cholesterol-rich membranes show lower conductance than that of thinner membranes (Song et al. 2019).